CYP26B1: pathway-derived functional interactions
Reactome functional interaction network. Organism: Homo sapiens.

- CYP26B1 acts on [catalysis] CRABP1.